Silicon Dioxide (part 2 of 5)
Mus musculus, Comparative Toxicogenomics Database, MeSH D012822

- [Silicon Dioxide results in increased abundance of Silicon] which results in decreased expression of ACE mRNA (PMID 39353502)
- 2-(1-carboxy-2-(3-(3,5-dichlorobenzyl)-3H-imidazol-4-yl)ethylamino)-4-methylpentanoic acid promotes the reaction [Silicon Dioxide results in decreased expression of ACE2 mRNA] (PMID 33007385)
- 7-Ala-angiotensin (1-7) promotes the reaction [Silicon Dioxide results in decreased expression of ACE2 mRNA] (PMID 33007385)
- ACE2 protein affects the reaction [Silicon Dioxide results in decreased expression of ACE2 mRNA] (PMID 33007385, 33007385)
- ACE2 protein affects the reaction [Silicon Dioxide results in decreased expression of ACE2 protein] (PMID 33007385)
- ACE2 protein affects the reaction [Silicon Dioxide results in increased expression of AGT protein] (PMID 33007385)
- Captopril inhibits the reaction [Silicon Dioxide results in decreased expression of ACE2 mRNA] (PMID 33007385)
- Captopril inhibits the reaction [Silicon Dioxide results in decreased expression of ACE2 protein] (PMID 33007385)
- goralatide affects the reaction [ACE2 protein affects the reaction [Silicon Dioxide results in decreased expression of ACE2 mRNA]] (PMID 33007385, 33007385)
- goralatide affects the reaction [ACE2 protein affects the reaction [Silicon Dioxide results in decreased expression of ACE2 protein]] (PMID 33007385)
- goralatide affects the reaction [ACE2 protein affects the reaction [Silicon Dioxide results in increased expression of AGT protein]] (PMID 33007385)
- goralatide inhibits the reaction [Silicon Dioxide results in decreased expression of ACE2 mRNA] (PMID 33007385)
- goralatide inhibits the reaction [Silicon Dioxide results in decreased expression of ACE2 protein] (PMID 33007385)
- Losartan inhibits the reaction [Silicon Dioxide results in decreased expression of ACE2 protein] (PMID 33007385)
- 2-(1-carboxy-2-(3-(3,5-dichlorobenzyl)-3H-imidazol-4-yl)ethylamino)-4-methylpentanoic acid promotes the reaction [Silicon Dioxide results in increased expression of ACTA2 protein] (PMID 33007385)
- 2-(4-morpholinyl)-8-phenyl-4H-1-benzopyran-4-one inhibits the reaction [[Silicon Dioxide results in increased abundance of Silicon] which results in increased expression of ACTA2 mRNA] (PMID 39353502)
- 2-(4-morpholinyl)-8-phenyl-4H-1-benzopyran-4-one inhibits the reaction [[Silicon Dioxide results in increased abundance of Silicon] which results in increased expression of ACTA2 protein] (PMID 39353502)
- 7-Ala-angiotensin (1-7) promotes the reaction [Silicon Dioxide results in increased expression of ACTA2 protein] (PMID 33007385)
- AGER protein affects the reaction [Silicon Dioxide results in increased expression of ACTA2 mRNA] (PMID 39800143)
- AGER protein affects the reaction [Silicon Dioxide results in increased expression of ACTA2 protein] (PMID 39800143)
- Captopril inhibits the reaction [Silicon Dioxide results in increased expression of ACTA2 protein] (PMID 33007385)
- ferulic acid inhibits the reaction [Silicon Dioxide results in increased expression of ACTA2 protein] (PMID 33428986)
- GAS6 protein affects the reaction [Silicon Dioxide results in increased expression of ACTA2 mRNA] (PMID 31284023)
- GAS6 protein affects the reaction [Silicon Dioxide results in increased expression of ACTA2 protein] (PMID 31284023)
- Glycyrrhizic Acid inhibits the reaction [Silicon Dioxide results in increased expression of ACTA2 mRNA] (PMID 39800143)
- Glycyrrhizic Acid inhibits the reaction [Silicon Dioxide results in increased expression of ACTA2 protein] (PMID 39800143)
- goralatide inhibits the reaction [Silicon Dioxide results in increased expression of ACTA2 protein] (PMID 33007385)
- HECTD1 protein inhibits the reaction [Silicon Dioxide results in increased expression of ACTA2 protein] (PMID 34979141)
- HMGB1 protein promotes the reaction [[Silicon Dioxide results in increased secretion of HMGB1 protein] which results in increased expression of ACTA2 protein] (PMID 27616297)
- LIAS protein promotes the reaction [Silicon Dioxide results in increased expression of ACTA2 protein] (PMID 32017981)
- Losartan inhibits the reaction [Silicon Dioxide results in increased expression of ACTA2 protein] (PMID 33007385)
- MERTK protein affects the reaction [Silicon Dioxide results in increased expression of ACTA2 mRNA] (PMID 31284023)
- MERTK protein affects the reaction [Silicon Dioxide results in increased expression of ACTA2 protein] (PMID 31284023)
- MIR125A mRNA inhibits the reaction [Silicon Dioxide results in increased expression of ACTA2 protein] (PMID 30658076)
- MIR200C mRNA inhibits the reaction [Silicon Dioxide results in increased expression of ACTA2 protein] (PMID 29113749)
- MIR490 mRNA inhibits the reaction [Silicon Dioxide results in increased expression of ACTA2 protein] (PMID 33482250)
- necrostatin-1 inhibits the reaction [Silicon Dioxide results in increased expression of ACTA2 protein] (PMID 34843873)
- neo-gambogic acid inhibits the reaction [[Silicon Dioxide results in increased expression of HMGB1 protein] which results in increased expression of ACTA2 protein] (PMID 27616297)
- PINK1 protein inhibits the reaction [Silicon Dioxide results in increased expression of ACTA2 protein] (PMID 36309172)
- [Silicon Dioxide results in increased abundance of Silicon] which results in increased expression of ACTA2 mRNA (PMID 39353502)
- [Silicon Dioxide results in increased abundance of Silicon] which results in increased expression of ACTA2 protein (PMID 39353502)
- [Silicon Dioxide results in increased secretion of HMGB1 protein] which results in increased expression of ACTA2 protein (PMID 27616297)
- GAS6 protein affects the reaction [Silicon Dioxide results in increased expression of ADGRE1 mRNA] (PMID 31284023)
- GAS6 protein affects the reaction [Silicon Dioxide results in increased expression of ADGRE1 protein] (PMID 31284023)
- MERTK protein affects the reaction [Silicon Dioxide results in increased expression of ADGRE1 mRNA] (PMID 31284023)
- MERTK protein affects the reaction [Silicon Dioxide results in increased expression of ADGRE1 protein] (PMID 31284023)
- necrostatin-1 inhibits the reaction [Silicon Dioxide results in increased expression of ADGRE1 protein] (PMID 34843873)
- AGER protein affects the reaction [Silicon Dioxide results in decreased expression of CDH1 mRNA] (PMID 39800143)
- AGER protein affects the reaction [Silicon Dioxide results in decreased expression of TJP1 mRNA] (PMID 39800143)
- AGER protein affects the reaction [Silicon Dioxide results in increased expression of CDH2 protein] (PMID 39800143)
- AGER protein affects the reaction [Silicon Dioxide results in increased expression of CTNNB1 protein] (PMID 39800143)
- AGER protein affects the reaction [Silicon Dioxide results in increased expression of HMGB1 protein] (PMID 39800143)
- AGER protein affects the reaction [Silicon Dioxide results in increased secretion of TGFB1 protein] (PMID 39800143)
- 2-(1-carboxy-2-(3-(3,5-dichlorobenzyl)-3H-imidazol-4-yl)ethylamino)-4-methylpentanoic acid promotes the reaction [Silicon Dioxide results in decreased expression of AGT protein alternative form] (PMID 33007385)
- Captopril inhibits the reaction [Silicon Dioxide results in decreased expression of AGT protein alternative form] (PMID 33007385)
- Captopril inhibits the reaction [Silicon Dioxide results in increased expression of AGT protein] (PMID 33007385)
- goralatide inhibits the reaction [Silicon Dioxide results in decreased expression of AGT protein alternative form] (PMID 33007385)
- goralatide inhibits the reaction [Silicon Dioxide results in increased expression of AGT protein] (PMID 33007385)
- Losartan inhibits the reaction [Silicon Dioxide results in decreased expression of AGT protein alternative form] (PMID 33007385)
- Losartan inhibits the reaction [Silicon Dioxide results in increased expression of AGT protein] (PMID 33007385)
- [Silicon Dioxide co-treated with 2-(1-carboxy-2-(3-(3,5-dichlorobenzyl)-3H-imidazol-4-yl)ethylamino)-4-methylpentanoic acid] results in increased expression of AGT protein (PMID 33007385)
- [Silicon Dioxide co-treated with 7-Ala-angiotensin (1-7)] results in increased expression of AGT protein (PMID 33007385)
- 7-Ala-angiotensin (1-7) promotes the reaction [Silicon Dioxide results in increased expression of AGTR1 protein] (PMID 33007385)
- Captopril inhibits the reaction [Silicon Dioxide results in increased expression of AGTR1 protein] (PMID 33007385)
- goralatide inhibits the reaction [Silicon Dioxide results in increased expression of AGTR1 protein] (PMID 33007385)
- Losartan inhibits the reaction [Silicon Dioxide results in increased expression of AGTR1 protein] (PMID 33007385)
- AHR protein affects the reaction [[Silicon Dioxide co-treated with Lipopolysaccharides] results in decreased expression of BCL2 mRNA] (PMID 22273745)
- AHR protein affects the reaction [[Silicon Dioxide co-treated with Lipopolysaccharides] results in decreased expression of STAT5A mRNA] (PMID 22273745)
- AHR protein affects the reaction [[Silicon Dioxide co-treated with Lipopolysaccharides] results in increased expression of IL1B mRNA] (PMID 22273745)
- AHR protein affects the reaction [[Silicon Dioxide co-treated with Lipopolysaccharides] results in increased expression of IL6 mRNA] (PMID 22273745)
- AHR protein affects the reaction [[Silicon Dioxide co-treated with Lipopolysaccharides] results in increased expression of SERPINB2 mRNA] (PMID 22273745)
- AHR protein affects the reaction [[Silicon Dioxide co-treated with Lipopolysaccharides] results in increased expression of STAT2 mRNA] (PMID 22273745)
- AHR protein affects the reaction [[Silicon Dioxide co-treated with Lipopolysaccharides] results in increased secretion of CCL2 protein] (PMID 22273745)
- AHR protein affects the reaction [[Silicon Dioxide co-treated with Lipopolysaccharides] results in increased secretion of CXCL1 protein] (PMID 22273745)
- AHR protein affects the reaction [[Silicon Dioxide co-treated with Lipopolysaccharides] results in increased secretion of IFNG protein] (PMID 22273745)
- AHR protein affects the reaction [[Silicon Dioxide co-treated with Lipopolysaccharides] results in increased secretion of IL10 protein] (PMID 22273745)
- AHR protein affects the reaction [[Silicon Dioxide co-treated with Lipopolysaccharides] results in increased secretion of IL1B protein] (PMID 22273745)
- AHR protein affects the reaction [[Silicon Dioxide co-treated with Lipopolysaccharides] results in increased secretion of IL6 protein] (PMID 22273745)
- AHR protein affects the reaction [Silicon Dioxide results in decreased secretion of IFNG protein] (PMID 22273745)
- AHR protein affects the reaction [Silicon Dioxide results in decreased secretion of IL10 protein] (PMID 22273745)
- AHR protein affects the reaction [Silicon Dioxide results in increased secretion of CCL2 protein] (PMID 22273745)
- AHR protein affects the reaction [Silicon Dioxide results in increased secretion of CXCL1 protein] (PMID 22273745)
- AHR protein affects the reaction [Silicon Dioxide results in increased secretion of IL1B protein] (PMID 22273745)
- AHR protein affects the reaction [Silicon Dioxide results in increased secretion of IL6 protein] (PMID 22273745)
- AHR protein affects the susceptibility to Silicon Dioxide (PMID 22273745)
- CASP1 protein affects the reaction [AHR protein affects the reaction [[Silicon Dioxide co-treated with Lipopolysaccharides] results in decreased expression of BCL2 mRNA]] (PMID 22273745)
- CASP1 protein affects the reaction [AHR protein affects the reaction [[Silicon Dioxide co-treated with Lipopolysaccharides] results in increased expression of IL1B mRNA]] (PMID 22273745)
- CASP1 protein affects the reaction [AHR protein affects the reaction [[Silicon Dioxide co-treated with Lipopolysaccharides] results in increased expression of IL6 mRNA]] (PMID 22273745)
- CASP1 protein affects the reaction [AHR protein affects the reaction [[Silicon Dioxide co-treated with Lipopolysaccharides] results in increased expression of SERPINB2 mRNA]] (PMID 22273745)
- CASP1 protein affects the reaction [AHR protein affects the reaction [[Silicon Dioxide co-treated with Lipopolysaccharides] results in increased expression of STAT2 mRNA]] (PMID 22273745)
- IL10 protein inhibits the reaction [AHR protein affects the reaction [[Silicon Dioxide co-treated with Lipopolysaccharides] results in increased secretion of CCL2 protein]] (PMID 22273745)
- IL10 protein inhibits the reaction [AHR protein affects the reaction [[Silicon Dioxide co-treated with Lipopolysaccharides] results in increased secretion of CXCL1 protein]] (PMID 22273745)
- IL10 protein inhibits the reaction [AHR protein affects the reaction [[Silicon Dioxide co-treated with Lipopolysaccharides] results in increased secretion of IFNG protein]] (PMID 22273745)
- IL10 protein inhibits the reaction [AHR protein affects the reaction [[Silicon Dioxide co-treated with Lipopolysaccharides] results in increased secretion of IL1B protein]] (PMID 22273745)
- IL10 protein inhibits the reaction [AHR protein affects the reaction [[Silicon Dioxide co-treated with Lipopolysaccharides] results in increased secretion of IL6 protein]] (PMID 22273745)
- IL10 protein promotes the reaction [AHR protein affects the reaction [[Silicon Dioxide co-treated with Lipopolysaccharides] results in increased secretion of IL10 protein]] (PMID 22273745)
- [Tetrachlorodibenzodioxin binds to and results in increased activity of AHR protein] inhibits the reaction [Silicon Dioxide results in increased secretion of IL1B protein] (PMID 22273745)
- [Tetrachlorodibenzodioxin binds to and results in increased activity of AHR protein] promotes the reaction [Silicon Dioxide results in increased secretion of IL6 protein] (PMID 22273745)
- [[Tetrachlorodibenzodioxin binds to and results in increased activity of AHR protein] which co-treated with Silicon Dioxide] results in increased secretion of IL22 protein (PMID 22273745)
- [Tetrachlorodibenzodioxin binds to and results in increased activity of AHR protein] which results in decreased susceptibility to Silicon Dioxide (PMID 22273745)
- Acetylcysteine inhibits the reaction [Silicon Dioxide results in increased expression of AIM2 mRNA] (PMID 39362619)
- Acetylcysteine inhibits the reaction [Silicon Dioxide results in increased expression of AIM2 protein] (PMID 39362619)
- [Silicon Dioxide co-treated with Vitamin D] results in increased expression of AKR1C1 mRNA (PMID 30698894)
- [Silicon Dioxide co-treated with Vitamin D] results in increased expression of AKR1C1 protein (PMID 30698894)
- 2-(4-morpholinyl)-8-phenyl-4H-1-benzopyran-4-one inhibits the reaction [[Silicon Dioxide results in increased abundance of Silicon] which results in increased phosphorylation of AKT1 protein] (PMID 39353502)
- [Silicon Dioxide results in increased abundance of Silicon] which results in increased phosphorylation of AKT1 protein (PMID 39353502)
- ferulic acid inhibits the reaction [Silicon Dioxide results in increased expression of ALB protein] (PMID 33428986)
- ferrostatin-1 inhibits the reaction [Silicon Dioxide results in increased expression of ATF6 protein] (PMID 37075931)
- KN 93 inhibits the reaction [Silicon Dioxide results in increased expression of ATF6 protein] (PMID 37075931)
- N-butyloxycarbonyl-methionyl-aspartyl-glycyl-cysteinyl-glutamyl-leucine inhibits the reaction [Silicon Dioxide results in increased expression of ATF6 protein] (PMID 37075931)
- GAS6 gene mutant form inhibits the reaction [Silicon Dioxide results in increased expression of ATG5 mRNA] (PMID 33232774)
- GAS6 gene mutant form inhibits the reaction [Silicon Dioxide results in increased expression of ATG5 protein] (PMID 33232774)
- MERTK gene mutant form inhibits the reaction [Silicon Dioxide results in increased expression of ATG5 protein] (PMID 33232774)
- CASP1 protein affects the reaction [[Silicon Dioxide co-treated with Lipopolysaccharides] results in decreased expression of BCL2 mRNA] (PMID 22273745)
- [Silicon Dioxide co-treated with Lipopolysaccharides] results in decreased expression of BCL2 mRNA (PMID 22273745)
- HMGB1 protein promotes the reaction [Silicon Dioxide results in decreased expression of BCL2L1 protein] (PMID 27616297)
- neo-gambogic acid inhibits the reaction [Silicon Dioxide results in decreased expression of BCL2L1 protein] (PMID 27616297)
- GAS6 gene mutant form inhibits the reaction [Silicon Dioxide results in increased expression of BECN1 mRNA] (PMID 33232774)
- GAS6 gene mutant form inhibits the reaction [Silicon Dioxide results in increased expression of BECN1 protein] (PMID 33232774)
- MERTK gene mutant form inhibits the reaction [Silicon Dioxide results in increased expression of BECN1 protein] (PMID 33232774)
- CA 074 methyl ester inhibits the reaction [[Lipopolysaccharides co-treated with Silicon Dioxide] results in increased activity of CASP1 protein] (PMID 18604214)
- CASP1 protein affects the reaction [[Silicon Dioxide co-treated with Lipopolysaccharides] results in increased expression of IL1B mRNA] (PMID 22273745)
- CASP1 protein affects the reaction [[Silicon Dioxide co-treated with Lipopolysaccharides] results in increased expression of STAT2 mRNA] (PMID 22273745)
- [Lipopolysaccharides co-treated with Silicon Dioxide] results in increased activity of CASP1 protein (PMID 18604214)
- [Lipopolysaccharides co-treated with Silicon Dioxide] results in increased cleavage of CASP1 protein (PMID 18604214)
- NLRP3 protein affects the reaction [[Lipopolysaccharides co-treated with Silicon Dioxide] results in increased cleavage of CASP1 protein] (PMID 18604214)
- NLRP3 protein affects the reaction [Silicon Dioxide results in increased cleavage of CASP1 protein] (PMID 18403674)
- PYCARD protein affects the reaction [[Lipopolysaccharides co-treated with Silicon Dioxide] results in increased cleavage of CASP1 protein] (PMID 18604214)
- PYCARD protein affects the reaction [Silicon Dioxide results in increased cleavage of CASP1 protein] (PMID 18403674)
- Silicon Dioxide analog inhibits the reaction [Asbestos, Crocidolite results in increased cleavage of CASP1 protein] (PMID 18403674)
- Silicon Dioxide analog inhibits the reaction [Uric Acid results in increased cleavage of CASP1 protein] (PMID 18403674)
- HMGB1 protein promotes the reaction [Silicon Dioxide results in increased cleavage of CASP3 protein] (PMID 27616297)
- MIR6236 promotes the reaction [Silicon Dioxide results in increased cleavage of CASP3 protein] (PMID 39742911)
- neo-gambogic acid inhibits the reaction [Silicon Dioxide results in increased cleavage of CASP3 protein] (PMID 27616297)
- TRIM32 protein inhibits the reaction [Silicon Dioxide results in increased cleavage of CASP3 protein] (PMID 39742911)
- Vitamin D inhibits the reaction [Silicon Dioxide results in increased cleavage of CASP3 protein] (PMID 30698894)
- MIR6236 promotes the reaction [Silicon Dioxide results in increased cleavage of CASP9 protein] (PMID 39742911)
- TRIM32 protein inhibits the reaction [Silicon Dioxide results in increased cleavage of CASP9 protein] (PMID 39742911)
- LIAS protein inhibits the reaction [Silicon Dioxide results in decreased expression of CAT mRNA] (PMID 32017981)
- GAS6 protein affects the reaction [Silicon Dioxide results in increased expression of CCL2 protein] (PMID 31284023)
- [Gold co-treated with Silicon Dioxide] results in increased secretion of CCL2 protein (PMID 22155353)
- IL10 protein inhibits the reaction [[Silicon Dioxide co-treated with Lipopolysaccharides] results in increased secretion of CCL2 protein] (PMID 22273745)
- IL1B protein affects the reaction [Silicon Dioxide analog results in increased expression of CCL2 mRNA] (PMID 25388157)
- IL1B protein affects the reaction [Silicon Dioxide results in increased secretion of CCL2 protein] (PMID 23640035)
- MERTK protein affects the reaction [Silicon Dioxide results in increased expression of CCL2 protein] (PMID 31284023)
- [Silicon Dioxide co-treated with Lipopolysaccharides] results in increased secretion of CCL2 protein (PMID 22273745)
- [SOD3 gene mutant form results in increased susceptibility to Silicon Dioxide] which results in increased expression of CCL2 mRNA (PMID 30453980)
- [Gold co-treated with Silicon Dioxide] results in increased secretion of CCL5 protein (PMID 22155353)
- [Gold co-treated with Silicon Dioxide] results in increased secretion of CCL7 protein (PMID 22155353)
- [Silicon Dioxide results in increased abundance of Silicon] which results in decreased expression of CD34 mRNA (PMID 39353502)
- Captopril inhibits the reaction [Silicon Dioxide results in decreased expression of CDH1 protein] (PMID 33007385)
- ferulic acid inhibits the reaction [Silicon Dioxide results in decreased expression of CDH1 protein] (PMID 33428986)
- Glycyrrhizic Acid inhibits the reaction [Silicon Dioxide results in decreased expression of CDH1 mRNA] (PMID 39800143)
- goralatide inhibits the reaction [Silicon Dioxide results in decreased expression of CDH1 protein] (PMID 33007385)
- Losartan inhibits the reaction [Silicon Dioxide results in decreased expression of CDH1 protein] (PMID 33007385)
- MIR200C mRNA inhibits the reaction [Silicon Dioxide results in decreased expression of CDH1 protein] (PMID 29113749)
- Glycyrrhizic Acid inhibits the reaction [Silicon Dioxide results in increased expression of CDH2 protein] (PMID 39800143)
- [Silicon Dioxide results in increased abundance of Silicon] which results in increased expression of CDH2 protein (PMID 39353502)
- HECTD1 protein inhibits the reaction [Silicon Dioxide results in decreased expression of CDH5 protein] (PMID 34979141)
- [Silicon Dioxide results in increased abundance of Silicon] which results in decreased expression of CDH5 mRNA (PMID 39353502)
- [Silicon Dioxide results in increased abundance of Silicon] which results in decreased expression of CDH5 protein (PMID 39353502)
- 2-(4-morpholinyl)-8-phenyl-4H-1-benzopyran-4-one inhibits the reaction [[Silicon Dioxide results in increased abundance of Silicon] which results in increased expression of COL1A1 mRNA] (PMID 39353502)
- 2-(4-morpholinyl)-8-phenyl-4H-1-benzopyran-4-one inhibits the reaction [[Silicon Dioxide results in increased abundance of Silicon] which results in increased expression of COL1A1 protein] (PMID 39353502)
- GAS6 protein affects the reaction [Silicon Dioxide results in increased expression of COL1A1 mRNA] (PMID 31284023)
- GREM1 protein inhibits the reaction [Silicon Dioxide results in increased expression of COL1A1 mRNA] (PMID 27428020)
- HECTD1 protein affects the reaction [Silicon Dioxide affects the expression of COL1A1 protein] (PMID 34979141)
- [IL1B protein affects the expression of COL1A1 mRNA] which affects the susceptibility to Silicon Dioxide (PMID 23640035)
- IL1B protein affects the reaction [Silicon Dioxide analog results in increased expression of COL1A1 mRNA] (PMID 25388157)
- IL1B protein affects the reaction [Silicon Dioxide results in increased expression of COL1A1 mRNA] (PMID 23640035)
- LIAS protein promotes the reaction [Silicon Dioxide results in increased expression of COL1A1 mRNA] (PMID 32017981)
- MERTK protein affects the reaction [Silicon Dioxide results in increased expression of COL1A1 mRNA] (PMID 31284023)
- MIR490 mRNA inhibits the reaction [Silicon Dioxide results in increased expression of COL1A1 protein] (PMID 33482250)
- PINK1 protein inhibits the reaction [Silicon Dioxide results in increased expression of COL1A1 mRNA] (PMID 36309172)
- [Silicon Dioxide results in increased abundance of Silicon] which results in increased expression of COL1A1 mRNA (PMID 39353502)
- [Silicon Dioxide results in increased abundance of Silicon] which results in increased expression of COL1A1 protein (PMID 39353502)
- ferulic acid inhibits the reaction [Silicon Dioxide results in increased expression of COL1A2 protein] (PMID 33428986)
- HMGB1 protein promotes the reaction [[Silicon Dioxide results in increased secretion of HMGB1 protein] which results in increased expression of COL1A2 protein] (PMID 27616297)
- necrostatin-1 inhibits the reaction [Silicon Dioxide results in increased expression of COL1A2 protein] (PMID 34843873)
- neo-gambogic acid inhibits the reaction [[Silicon Dioxide results in increased expression of HMGB1 protein] which results in increased expression of COL1A2 protein] (PMID 27616297)
- PINK1 protein inhibits the reaction [Silicon Dioxide results in increased expression of COL1A2 protein] (PMID 36309172)
- [Silicon Dioxide results in increased secretion of HMGB1 protein] which results in increased expression of COL1A2 protein (PMID 27616297)
